Caption: Proposed biosynthetic pathway for compounds 86–89 [].
Paper: Unusual Secondary Metabolites from the Mangrove Ecosystems: Structures, Bioactivities, Chemical, and Bio-Syntheses. Meng-Jun Wu, et al. Mar Drugs. 2022 Aug;20(8):535. PMC9410182, SF15
Pathway figure: Unusual Secondary Metabolites from the Mangrove Ecosystems: Structures, Bioactivities, Chemical, and Bio-Syntheses
